N(6)-methyl-L-lysyl(56)-[histone H3] + S-adenosyl-L-methionine = N(6),N(6)-dimethyl-L-lysyl(56)-[histone H3] + S-adenosyl-L-homocysteine + H(+)
Rhea reaction RHEA:85919

Left side:
- N(6)-methyl-L-lysyl(56)-[histone H3]: GENERIC:20682; reactive part N(6)-methyl-L-lysine residue (CHEBI:61929, position 56)
- S-adenosyl-L-methionine [S-adenosyl-L-methionine zwitterion]: CHEBI:59789; formula C15H23N6O5S, charge 1; SMILES C[S+](CC[C@H]([NH3+])C(=O)[O-])C[C@H]1O[C@@H](n2cnc3c(N)ncnc32)[C@H](O)[C@@H]1O
Right side:
- N(6),N(6)-dimethyl-L-lysyl(56)-[histone H3]: GENERIC:20684; reactive part N(6),N(6)-dimethyl-L-lysine residue (CHEBI:61976, position 56)
- S-adenosyl-L-homocysteine [S-adenosyl-L-homocysteine zwitterion]: CHEBI:57856; formula C14H20N6O5S, charge 0; SMILES Nc1ncnc2c1ncn2[C@@H]1O[C@H](CSCC[C@H]([NH3+])C(=O)[O-])[C@@H](O)[C@H]1O
- H(+) [hydron]: CHEBI:15378; formula H, charge 1; SMILES [H+]
Reaction SMILES (left to right): *N[C@@H](CCCC[NH2+]C)C(*)=O.C[S+](CC[C@H]([NH3+])C(=O)[O-])C[C@H]1O[C@@H](N2C=NC3=C2N=CN=C3N)[C@H](O)[C@@H]1O>>*N[C@@H](CCCC[NH+](C)C)C(*)=O.NC1=NC=NC2=C1N=CN2[C@@H]1O[C@H](CSCC[C@H]([NH3+])C(=O)[O-])[C@@H](O)[C@H]1O.[H+]
Status: approved, chemically balanced.

Enzymes curated in Swiss-Prot (2 proteins, 2 organisms):
- Homo sapiens (Human): EHMT2, Histone-lysine N-methyltransferase EHMT2 (Q96KQ7; physiological direction left-to-right; experimental; PMID:22387026)
- Mus musculus (Mouse): Ehmt2, Histone-lysine N-methyltransferase EHMT2 (Q9Z148; physiological direction left-to-right; experimental; PMID:22387026)

Literature: PMID:23451023
